SNR11 (SGD:S000007293)
Organism: Saccharomyces cerevisiae S288C
Type: Gene Ontology causal activity model

Annotated activities:
- SNR11 acts in rRNA pseudouridine synthesis [mutant phenotype: PMID 15923376]
- SNR11 has rRNA pseudouridylation guide activity [mutant phenotype: PMID 15923376]
Other statements:
- SNR11 (located in nucleolus) [physical interaction: PMID 2121740]
- SNR11 (part of box H/ACA snoRNP complex) [physical interaction: PMID 15923376]